Organism: Vibrio cholerae serotype O1 (strain ATCC 39315 / El Tor Inaba N16961)

Member: 2-dehydro-3-deoxyphosphooctonate aldolase, gene kdsA (VC_2175), UniProt Q9KQ29, EC 2.5.1.55
  D-arabinose 5-phosphate + phosphoenolpyruvate + H2O = 3-deoxy-alpha-D-manno-2-octulosonate-8-phosphate + phosphate [RHEA:14053]
  Location: Cytoplasm
  Evidence for the pathway: by sequence model
Member: 3-deoxy-manno-octulosonate cytidylyltransferase, gene kdsB (VC_1875), UniProt Q9KQX2, EC 2.7.7.38
  3-deoxy-alpha-D-manno-oct-2-ulosonate + CTP = CMP-3-deoxy-beta-D-manno-octulosonate + diphosphate [RHEA:23448]
  Location: Cytoplasm
  Function: Activates KDO (a required 8-carbon sugar) for incorporation into bacterial lipopolysaccharide in Gram-negative bacteria.
  Evidence for the pathway: by sequence model

Pathway: lipopolysaccharide biosynthesis (bacterial outer membrane biogenesis) in Vibrio cholerae serotype O1 (strain ATCC 39315 / El Tor Inaba N16961).
